# Contulakin-Lt1 (UniProt Q2I2P1, HMDBP13980)

Organism: Conus litteratus
Specific function: Acts as an agonist of neurotensin receptors. It binds to human neurotensin type 1 receptor (NTSR1), rat neurotensin types 1 and 2 receptors (NTSR1/NTSR2) and mouse neurotensin type 3 receptor (SORT1) (By similarity).

## Associated metabolites
Neurotensin

## Gene Ontology
Cellular component: extracellular region
Molecular function: toxin activity

## References
PMID 16908117